A: factors influencing the intracellular Cl− concentration
Kinase-KCC2 coupling: Cl− rheostasis, disease susceptibility, therapeutic target. Kristopher T. Kahle, et al. J Neurophysiol. 2016 Jan 1;115(1):8-18. PMC4760510, Fig. 2

A: factors influencing the intracellular Cl− concentration. Bottom left: K+ permeability generates an electropositive external environment, driving Cl− out of the cell. Top right: inward Cl− gradient due to high extracellular Cl− concentration ([Cl−]o). Bottom right: the presence of negative charges on nondiffusible macromolecules decreases the need for diffusible anions in the cytosol. Top left: major secondary active Cl− transport mechanisms create a pathway for Cl− movement across the plasma membrane. B: family of SLC12A transporters showing 2 major branches: the Na+-dependent (K+)-Cl− cotransporters (in black) and the Na+-independent K-Cl cotransporters (in blue). Two orphan members, CCC8 and CCC9, are also displayed. Length of tree branches can be compared to the reference bar, which represents 0.1 amino acid substitutions per site.
